Compound: 3-Dehydroteasterone
KEGG compound C15792

Properties:
  Formula: C28H46O4
  Exact mass: 446.3396
  Mol weight: 446.66

Reactions:
  Teasterone <=> 3-Dehydroteasterone (R07444, EC 1.14.-.-)
  3-Dehydro-6-deoxoteasterone + 2 Oxygen + 2 [Reduced NADPH---hemoprotein reductase] <=> 3-Dehydroteasterone + 3 H2O + 2 [Oxidized NADPH---hemoprotein reductase] (R07457, EC 1.14.14.179)
  3-Dehydroteasterone <=> Typhasterol (R07469)

Pathways:
  Brassinosteroid biosynthesis (map00905)
  Metabolic pathways (map01100)
  Biosynthesis of secondary metabolites (map01110)

Classification:
  Lipids > ST  Sterol lipids > ST01 Sterols > ST0103 Ergosterols and C24-methyl derivatives

Cross-references:
  PubChem: 47205117
  LIPIDMAPS: LMST01030131
  NIKKAJI: J590.103K
